Regulation of Ras family activation

Organism: Homo sapiens
Source: NCI-Nature Pathway Interaction Database ras_pathway

Steps (the source gives no order; links and order are inferred where one step's product is used by another), forming a cycle whose starting point here is arbitrary:

(1)
Reaction: NRAS/GTP {active} -> Phosphate + NRAS/GDP {inactive}
Catalysed by: RasGAP (RASA1) {active}
Where:
  NRAS/GTP {active} = complex of NRAS, GTP
  NRAS/GDP {inactive} = complex of GDP, NRAS
Evidence (PubMed): 2821624
Next: step 6, step 2, step 7, step 8, step 4, step 5

(2)
Reaction: NRAS/GDP {inactive} + GTP -> NRAS/GTP {active} + GDP
Catalysed by: RASGRF1 {active} | CaM | Ca2+
Activated by: the process protein oligomerization
Evidence (PubMed): 21779502, 11880369, 9228027, 1379346, 18413234
Next: step 1, step 3

(3)
Reaction: NRAS/GTP {active} -> Phosphate + NRAS/GDP {inactive}
Catalysed by: Neurofibromin (NF1) {active} [cytoplasm]
Evidence (PubMed): 1904555
Next: step 6, step 2, step 7, step 8, step 4, step 5

(4)
Reaction: NRAS/GDP {inactive} + GTP -> NRAS/GTP {active} + GDP
Catalysed by: DAG | RASGRP1 {active} | Ca2+
Evidence (PubMed): 17523924, 15060167
Next: step 1, step 3

(5)
Reaction: NRAS/GDP {inactive} + GTP -> NRAS/GTP {active} + GDP
Catalysed by: RASGRF2 {active} | CaM | Ca2+
Activated by: the process protein oligomerization
Evidence (PubMed): 17923690
Next: step 1, step 3

(6)
Reaction: NRAS/GDP {inactive} + GTP -> GDP + NRAS/GTP {active} [plasma membrane]
Catalysed by: RASGRP4 {active}
Inhibited by: Galectin3 (LGALS3)
Evidence (PubMed): 18413234

(7)
Reaction: NRAS/GDP {inactive} + GTP -> GDP + NRAS/GTP {active} [plasma membrane]
Catalysed by: DAG | CalDAG-GEF1 (RASGRP2) {active} [plasma membrane]
Inhibited by: Ca2+
Evidence (PubMed): 10918068

(8)
Reaction: NRAS/GDP {inactive} + GTP -> GDP + NRAS/GTP {active} [plasma membrane]
Catalysed by: GRB2/SOS1 {form 2} [plasma membrane]
Where:
  GRB2/SOS1 {form 2} = complex of SOS1 {active}, Grb2
Evidence (PubMed): 18454158, 18778683

(9)
Reaction: KRAS family/GDP {inactive} + GTP -> GDP + KRAS family/GTP {active} [plasma membrane]
Catalysed by: DAG | RASGRP1 {active} | Ca2+
Where:
  KRAS family/GDP {inactive} = complex of GDP, KRAS family
  KRAS family/GTP {active} = complex of GTP, KRAS family
Evidence (PubMed): 12782630
Next: step 10, step 12

(10)
Reaction: KRAS family/GTP {active} [plasma membrane] -> Phosphate + KRAS family/GDP {inactive}
Catalysed by: Neurofibromin (NF1) {active} [cytoplasm]
Evidence (PubMed): 17222906
Next: step 9, step 14, step 11, step 13

(11)
Reaction: KRAS family/GDP {inactive} + GTP -> GDP + KRAS family/GTP {active} [plasma membrane]
Catalysed by: CalDAG-GEF1 (RASGRP2) {active} [plasma membrane] | DAG
Inhibited by: Ca2+
Evidence (PubMed): 10918068
Next: step 10, step 12

(12)
Reaction: KRAS family/GTP {active} [plasma membrane] -> Phosphate + KRAS family/GDP {inactive}
Catalysed by: DAB2IP {active}
Evidence (PubMed): 11812785, 21067840
Next: step 9, step 14, step 11, step 13

(13)
Reaction: KRAS family/GDP {inactive} + GTP -> GDP + KRAS family/GTP {active} [plasma membrane]
Catalysed by: RASGRF2 {active} | CaM | Ca2+
Activated by: the process protein oligomerization
Evidence (PubMed): 17923690
Next: step 10, step 12

(14)
Reaction: KRAS family/GDP {inactive} + GTP -> GDP + KRAS family/GTP {active} [plasma membrane]
Catalysed by: GRB2/SOS1 {form 2} [plasma membrane]
Evidence (PubMed): 12782630, 18454158, 8479541, 18778683

(15)
Reaction: HRAS/GDP {inactive} + GTP -> GDP + HRAS/GTP {active} [plasma membrane]
Catalysed by: GRB2/SOS2 [plasma membrane]
Where:
  HRAS/GDP {inactive} = complex of GDP, HRAS
  HRAS/GTP {active} = complex of HRAS, GTP
  GRB2/SOS2 = complex of SOS2 {active}, Grb2
Evidence (PubMed): 7629138, 18454158, 9372945
Next: step 18

(16)
Reaction: HRAS/GDP {inactive} + GTP -> GDP + HRAS/GTP {active} [plasma membrane]
Catalysed by: CalDAG-GEFIII (RASGRP3) {active}
Evidence (PubMed): 10835426
Next: step 18

(17)
Reaction: HRAS/GDP {inactive} + GTP -> GDP + HRAS/GTP {active} [plasma membrane]
Catalysed by: GRB2/SOS1 {form 2} [plasma membrane]
Evidence (PubMed): 8490966, 17075039, 18454158, 8479541, 18778683, 8493579
Next: step 18

(18)
Reaction: HRAS/GTP {active} [plasma membrane] -> Phosphate + HRAS/GDP {inactive} [plasma membrane]
Catalysed by: Ca2+ | CAPRI (RASA4) {active} [plasma membrane] | ATP
Evidence (PubMed): 11448776, 21460216, 16815298, 16431904

(19)
Reaction: HRAS/GTP {active} -> HRAS/GDP {inactive} + Phosphate
Catalysed by: Neurofibromin (NF1) {active} [cytoplasm]
Evidence (PubMed): 2121370, 1549362, 8437860, 2116237, 8455619

(20)
Reaction: HRAS/GTP {active} -> HRAS/GDP {inactive} + Phosphate
Catalysed by: GAP1-IP4BP (PLCE1) {active} [plasma membrane] | PI-4-5-P2 [plasma membrane]
Evidence (PubMed): 7637787, 10861245, 9382842, 16431904

(21)
Reaction: HRAS/GDP {inactive} + GTP -> GDP + HRAS/GTP {active}
Catalysed by: Ca2+ | CalDAG-GEFIII (RASGRP3) {active} | DAG
Evidence (PubMed): 10835426, 12730099, 11221888, 15657177, 15213298

(22) Complex assembly
Reaction: CaM/Ca2+ + KRAS isoform 4B/GTP {active, form 2} [plasma membrane] -> KRAS isoform 4B/GTP/Ca2+/CaM [early endosome]
Where:
  CaM/Ca2+ = complex of Ca2+, CaM
  KRAS isoform 4B/GTP {active, form 2} = complex of KRAS isoform 4B, GTP
  KRAS isoform 4B/GTP/Ca2+/CaM = complex of Ca2+, KRAS isoform 4B, CaM, GTP
Evidence (PubMed): 16043511

(23) Complex assembly
Reaction: CaM/Ca2+ + KRAS isoform 4B/GTP {active, form 2} [plasma membrane] -> KRAS isoform 4B/GTP/Ca2+/CaM
Evidence (PubMed): 16043511

(24)
Reaction: HRAS/GTP {active} -> HRAS/GTP {inactive} [endosome]
Catalysed by: RIN1 | Rabex5 (RABGEF1)
Where:
  HRAS/GTP {inactive} = complex of HRAS {ubiquitination}, GTP
Evidence (PubMed): 20655225, 16507365

(25)
Reaction: RRas/GTP {active} -> Phosphate + RRas/GDP {inactive}
Catalysed by: RasGAP (RASA1) {active}
Where:
  RRas/GTP {active} = complex of RRas, GTP
  RRas/GDP {inactive} = complex of GDP, RRas
Evidence (PubMed): 10777492

(26)
Reaction: RRas/GTP {active} -> Phosphate + RRas/GDP {inactive}
Catalysed by: PI-4-5-P2 [plasma membrane] | GAP1-IP4BP (PLCE1) {active} [plasma membrane]
Evidence (PubMed): 8530488

(27)
Reaction: HRAS/GDP {inactive} + GTP -> GDP + HRAS/GTP {active}
Catalysed by: Ca2+ | DAG | RASGRP1 {active}
Evidence (PubMed): 21285350, 12782630, 9582122, 12845332

(28)
Reaction: RRas/GTP {active} -> Phosphate + RRas/GDP {inactive}
Catalysed by: DAB2IP {active}
Evidence (PubMed): 11812785, 21067840

(29)
Reaction: HRAS/GTP {active} -> HRAS/GDP {inactive} + Phosphate
Catalysed by: Ca2+ | SYNGAP1 {active} | CAMKIIB (CAMK2B)
Evidence (PubMed): 14970204, 9620694, 11278737, 9581761

(30)
Reaction: RRas/GTP {active} -> Phosphate + RRas/GDP {inactive}
Catalysed by: Neurofibromin (NF1) {active} [cytoplasm]
Evidence (PubMed): 10777492

(31)
Reaction: HRAS/GTP {active} -> HRAS/GDP {inactive} + Phosphate
Catalysed by: RASAL (RASAL1) {active} | Ca2+
Evidence (PubMed): 17640920, 15057271

(32)
Reaction: HRAS/GDP {inactive} + GTP -> GDP + HRAS/GTP {active}
Catalysed by: RASGRF1 {active} | Ca2+ | CaM
Activated by: the process protein oligomerization
Evidence (PubMed): 17075039, 12538592, 10601308, 9228027, 7684828, 19692568, 14749369, 7828890, 12782630, 1379346, 18541156, 10373510

(33)
Reaction: GTP + RRas/GDP {inactive} -> RRas/GTP {active} + GDP
Catalysed by: DAG | Ca2+ | RASGRP1 {active}
Evidence (PubMed): 10777492

(34)
Reaction: KRAS isoform 4B/GTP {active, form 2} [plasma membrane] -> KRAS isoform 4B/GTP {active, form 1}
Catalysed by: PKC (LPA responsive)
Inhibited by: CaM/Ca2+
Where:
  KRAS isoform 4B/GTP {active, form 1} = complex of KRAS isoform 4B {O-phospho-L-serine}, GTP
  PKC (LPA responsive) = any of PKC beta (PRKCB), PKC epsilon (PRKCE), PKC zeta (PRKCZ), PKC alpha (PRKCA)
Evidence (PubMed): 12151388, 16483930, 3546293, 16043511, 11585916

(35) Complex assembly
Reaction: HRAS/GTP {active} + Galectin-1 (LGALS1) -> HRAS/GTP/Galectin-1 {active} [plasma membrane]
Where:
  HRAS/GTP/Galectin-1 {active} = complex of Galectin-1 (LGALS1), HRAS, GTP
Evidence (PubMed): 11709720, 18234837, 15126348

(36)
Reaction: HRAS/GDP {inactive} + GTP -> HRAS/GTP {active} + GDP
Catalysed by: RASGRP1 {active} [Golgi apparatus] | Ca2+ | DAG
Evidence (PubMed): 12782630, 12845332

(37)
Reaction: GTP + RRas/GDP {inactive} -> RRas/GTP {active} + GDP
Catalysed by: DAG | Ca2+ | CalDAG-GEF1 (RASGRP2) {active}
Evidence (PubMed): 12782630, 10777492, 14988412, 10918068

(38)
Reaction: RRas/GTP {active} -> Phosphate + RRas/GDP {inactive}
Catalysed by: GAP1M (RASA2) {active}
Evidence (PubMed): 8530488, 10777492, 9235929

(39)
Reaction: HRAS/GDP {inactive} + GTP -> HRAS/GTP {active} + GDP
Catalysed by: Ca2+ | PLCepsilon (PLCE1)
Evidence (PubMed): 11022047, 17098795

(40)
Reaction: HRAS/GTP {active} -> HRAS/GDP {inactive} + Phosphate
Catalysed by: RasGAP (RASA1) {active}
Evidence (PubMed): 9219684, 2833817, 8663024, 9113414, 8338843, 8524102, 10777492, 8955277, 11812785

(41)
Reaction: HRAS/GDP {inactive} + GTP -> GDP + HRAS/GTP {active}
Catalysed by: Ca2+ | RASGRF2 {active} | CaM
Activated by: the process protein oligomerization
Evidence (PubMed): 12538592, 10601308, 7684828, 11500499, 14749369, 7828890, 7637786, 10373510

(42)
Reaction: HRAS/GTP {active} -> HRAS/GDP {inactive} + Phosphate
Catalysed by: DAB2IP {active}
Evidence (PubMed): 15310755, 11812785, 21067840

(43)
Reaction: HRAS/GTP {active} -> HRAS/GDP {inactive} + Phosphate
Catalysed by: PI-3-4-5-P3 [plasma membrane] | GAP1M (RASA2) {active}
Evidence (PubMed): 8917095, 8530488, 7935405, 10074452, 9382842, 9235929, 8812506

(44)
Reaction: HRAS/GDP {inactive} + GTP -> HRAS/GTP {active} + GDP
Catalysed by: CalDAG-GEFIII (RASGRP3) {active}
Evidence (PubMed): 12782630

(45)
Reaction: GTP + RRas/GDP {inactive} -> RRas/GTP {active} + GDP
Catalysed by: RASGRF1 {active}
Activated by: the process protein oligomerization
Evidence (PubMed): 10777492, 9228027, 19692568

(46)
Reaction: HRAS/GDP {inactive} + GTP -> GDP + HRAS/GTP {active}
Catalysed by: RASGRP4 {active} | Ca2+ | DAG
Inhibited by: Galectin3 (LGALS3)
Evidence (PubMed): 18413234, 11956218

(47)
Reaction: GTP + RRas/GDP {inactive} -> RRas/GTP {active} + GDP
Catalysed by: CalDAG-GEFIII (RASGRP3) {active}
Evidence (PubMed): 10835426, 10777492

(48)
Reaction: KRAS isoform 4B/GTP {active, form 2} [plasma membrane] -> KRAS isoform 4B/GDP {inactive} + Phosphate
Catalysed by: RasGAP (RASA1) {active}
Where:
  KRAS isoform 4B/GDP {inactive} = complex of GDP, KRAS isoform 4B
Evidence (PubMed): 20802526

Genes (31): CAMK2B, DAB2IP, GRB2, HRAS, KRAS, LGALS1, LGALS3, NF1, NRAS, P62158, PLCE1, PRKCA, PRKCB, PRKCE, PRKCZ, RABGEF1, RASA1, RASA2, RASA4, RASAL1, RASGRF1, RASGRF2, RASGRP1, RASGRP2, RASGRP3, RASGRP4, RIN1, RRAS, SOS1, SOS2, SYNGAP1